Automatic matches of the figure's words to Homo sapiens gene names (unchecked): AHR, AIP, ARNT

Caption: The aryl hydrocarbon receptor (AhR) signaling. Inactive AhR forms a complex with a dimer of 90 kDa heat schock 90. AhR-interacting protein (AIP), the co-chaperone p23, and the protein kinase SRC (SRC proto-oncogene, nonreceptor tyrosine kinase). This complex maintains AhR in an inactive state, prevents its degradation and supports its binding by a ligand. Upon ligand binding, AhR translocates to the nucleus and binds AhR nuclear translocator (ARNT). Then, the complex AhR/ligand/ARNT binds the regulatory region in a myriad of genes having AhR responsive elements (xenobiotic response elements, XREs) to stimulate their transcription led by RNA polymerase II and associated transcription factors (not shown).
Paper: Kynurenine Pathway of Tryptophan Metabolism in Migraine and Functional Gastrointestinal Disorders. Michal Fila, et al. Int J Mol Sci. 2021 Sep;22(18):10134. PMC8469852, F3
Pathway figure: Kynurenine Pathway of Tryptophan Metabolism in Migraine and Functional Gastrointestinal Disorders
